MNXR170078: reaction in the MetaNetX namespace

Reaction: 1-hexadecanoyl-sn-glycero-3-phosphocholine (MNXM1107742) + (9Z,12Z,15Z-octadecatrienoyl)-cholesterol (MNXM164674) = 1-hexadecanoyl-2-(9Z,12Z,15Z-octadecatrienoyl)-sn-glycero-3-phosphocholine (MNXM13870) + cholesterol (MNXM726122)
Mass and charge balanced.

The same reaction in each source database:
- Rhea 53520: 1-hexadecanoyl-2-(9Z,12Z,15Z-octadecatrienoyl)-sn-glycero-3-phosphocholine + cholesterol = (9Z,12Z,15Z-octadecatrienoyl)-cholesterol + 1-hexadecanoyl-sn-glycero-3-phosphocholine
